wcaF, putative acyl transferase (Escherichia coli K-12)
=======================================================

Lipid-related gene in the LIPID MAPS Proteome Database (LMP007614). Gene ID 946578. UniProt P0ACD2.

Synonyms: ECK2048; JW2039
Summary: WcaF contains hexapeptide repeats. [More information is available at EcoGene: EG13574]. WcaF is believed to be an acetyltransferase involved in colanic acid synthesis based on sequence similarity and its presence in a putative colanic acid synthesis operon . [More information is available at EcoCyc: G7099].
Pathway: Slime biogenesis; slime polysaccharide biosynthesis.
Similarity: Belongs to the transferase hexapeptide repeat family. {ECO:0000305}.
GO function: transferase activity, transferring acyl groups (IEA)
GO process: lipopolysaccharide biosynthetic process (IEA); slime layer polysaccharide biosynthetic process (IEA)
Domains: Bacterial transferase hexapeptide repeat; Colanic_acid_synth_WcaF; Hexapeptide transferase, conserved site; Trimeric LpxA-like